Toll-like receptor 4 (TLR4) signaling pathway in porcine intestinal epithelial (PIE) cells by acidic (APS) and neutral (NPS) exopolysaccharides produced by Lactobacillus plantarum N14 and Lactobacillus delbrueckii TUA4408L
Immunoregulatory Effects Triggered by Lactic Acid Bacteria Exopolysaccharides: New Insights into Molecular Interactions with Host Cells. Jonathan Laiño, et al. Microorganisms. 2016 Sep;4(3):27. PMC5039587, F2

Modulation of Toll-like receptor 4 (TLR4) signaling pathway in porcine intestinal epithelial (PIE) cells by acidic (APS) and neutral (NPS) exopolysaccharides produced by Lactobacillus plantarum N14 and Lactobacillus delbrueckii TUA4408L. Treatment of PIE cells with L. plantarum N14, L. delbrueckii TUA4408L or their APS and NPS induce the expression of TLR negative regulators TOLLIP, IRAK-M, SIGIRR, MKP-1, A20, and/or Bcl3 via TLR2, TLR4, and/or RP105. Treated-PIE cells showed a reduced inflammatory response in terms of chemokines and cytokines production after the subsequent challenge of with TLR4 agonists.

Text mining of the figure suggests these Homo sapiens genes: NPS, TLR2, TLR4, SIGIRR, TOLLIP, CD14, IRAK2, IRAK4, TRAF6, MAL, TAB3, TAB2, JUN, FOS
